A KEGG ortholog group

Pathways:
Nonribosomal peptide structures (map01054)

Functional classification:
KEGG Orthology (KO) > Brite Hierarchies > Protein families: metabolism > Polyketide biosynthesis proteins
Polyketide biosynthesis proteins > Polyketide synthase (PKS) > PKS-NRPS hybrid > Bacterial type (modular) > Bleomycin synthetase

This ortholog is nonribosomal peptide synthetase protein BlmIII.
KEGG ortholog K16113
Symbol: blmIII

References:
Du L et al. The biosynthetic gene cluster for the antitumor drug bleomycin from Streptomyces verticillus ATCC15003 supporting functional interactions between nonribosomal peptide synthetases and a polyketide synthase. Chem Biol 7:623-42 (2000) doi:10.1016/S1074-5521(00)00011-9
